Relations of Homo sapiens CPOX in PathBank, through Pathway Commons
The pairs below are inferred automatically from reactions and complexes. Any citations are for those, not for the pair itself.

CPOX catalyses a step that follows the step catalysed by PCCA; PCCB.